Pyrimidine metabolism in Escherichia coli
Subsystem of Escherichia coli str. B substr. BL21(DE3) (BioModels MODEL2408040002), a genome-scale metabolic model of Escherichia coli. It holds 62 reactions and 52 genes.
The model assigns no subsystems; reactions are grouped by the KEGG pathway of their KEGG reaction, so a group may be only a fragment of its pathway.

reaction | equation | compartment | EC | gene rule | PMID
Dihydroorotase | (S)-Dihydroorotate + H2O <=> N-Carbamoyl-L-aspartate + H+ | cytosol | 3.5.2.3 | pyrC | -
Orotidine-5'-phosphate decarboxylase | H+ + Orotidine 5'-phosphate => CO2 + UMP | cytosol | 4.1.1.23 | pyrF | -
5'-nucleotidase (UMP) | H2O + UMP => Phosphate + Uridine | cytosol | 3.1.3.5 | yjjG or umpG or umpH | -
Uridine kinase  ATPUridine | ATP + Uridine => ADP + H+ + UMP | cytosol | 2.7.1.213, 2.7.1.48 | udk | -
UMP kinase | ATP + UMP <=> ADP + UDP | cytosol | 2.7.4.14, 2.7.4.22, 2.7.4.4 | cmk or pyrH | -
Uridine kinase (GTP:Uridine) | GTP + Uridine => GDP + H+ + UMP | cytosol | 2.7.1.48 | udk | -
Pyrimidine-nucleoside phosphorylase (uracil) | Phosphate + Uridine <=> Alpha-D-Ribose 1-phosphate + Uracil | cytosol | 2.4.2.2, 2.4.2.3 | udp | -
Deoxyuridine phosphorylase | Deoxyuridine + Phosphate <=> 2-Deoxy-D-ribose 1-phosphate + Uracil | cytosol | 2.4.2.1, 2.4.2.2, 2.4.2.3, 2.4.2.4 | deoA or deoD | -
Thymidine phosphorylase | Phosphate + Thymidine <=> 2-Deoxy-D-ribose 1-phosphate + Thymine | cytosol | 2.4.2.2, 2.4.2.4 | deoA | -
Uracil phosphoribosyltransferase | 5-Phospho-alpha-D-ribose 1-diphosphate + Uracil => Diphosphate + UMP | cytosol | 2.4.2.9 | upp | -
Dihydrouracil dehydrogenase (NAD) | 5,6-dihydrouracil + Nicotinamide adenine dinucleotide <=> H+ + Nicotinamide adenine dinucleotide - reduced + Uracil | cytosol | 1.3.1.1 | preA and preT | -
Uridine hydrolase | H2O + Uridine => D-Ribose + Uracil | cytosol | 3.2.2.3 | rihA or rihB or rihC | -
Nucleoside diphosphatase  UDP | H2O + UDP => H+ + Phosphate + UMP | cytosol | 3.6.1.5, 3.6.1.6 | yibQ | -
Orotate phosphoribosyltransferase | Orotidine 5'-phosphate + Diphosphate <=> Orotate + 5-Phospho-alpha-D-ribose 1-diphosphate | cytosol | 2.4.2.10 | pyrE | -
5'-nucleotidase (CMP) | CMP + H2O => Cytidine + Phosphate | cytosol | 3.1.3.5, 3.1.3.91 | umpG or umpH | -
ATP:cytidine 5'-phosphotransferase | ATP + Cytidine => ADP + CMP + H+ | cytosol | 2.7.1.213, 2.7.1.48 | udk | -
Cytidine kinase (GTP) | Cytidine + GTP => CMP + GDP + H+ | cytosol | 2.7.1.213, 2.7.1.48 | udk | -
Cytidine hydrolase | Cytidine + H2O => Cytosine + D-Ribose | cytosol | 3.2.2.3, 3.2.2.8 | rihA or rihB or rihC | -
Cytosine deaminase | Cytosine + H2O + H+ => Ammonium + Uracil | cytosol | 3.5.4.1 | codA | -
Cytidine deaminase | Cytidine + H2O + H+ => Ammonium + Uridine | cytosol | 3.5.4.5 | cdd | -
Cytidylate kinase (CMP) | ATP + CMP <=> ADP + CDP | cytosol | 2.7.4.14, 2.7.4.25 | cmk | -
CDP phosphohydrolase | CDP + H2O => CMP + H+ + Phosphate | cytosol | 3.6.1.5, 3.6.1.6 | yibQ | -
Ribonucleoside-diphosphate reductase (CDP) | CDP + Reduced thioredoxin => DCDP + H2O + Oxidized thioredoxin | cytosol | 1.17.4.1 | (trxA and nrdB and nrdA) or (trxC and nrdB and nrdA) | -
Cytidylate kinase (dCMP) | ATP + DCMP <=> ADP + DCDP | cytosol | 2.7.4.13, 2.7.4.14, 2.7.4.25 | cmk | -
Nucleoside-diphosphate kinase (ATP:dCDP) | ATP + DCDP <=> ADP + DCTP | cytosol | 2.7.4.6 | adk or ndk | -
Nucleoside triphosphate pyrophosphorylase (dctp) | DCTP + H2O => DCMP + H+ + Diphosphate | cytosol | 3.6.1.12, 3.6.1.65, 3.6.1.9 | mazG or nudI or nudG | -
5'-nucleotidase (dCMP) | DCMP + H2O => Deoxycytidine + Phosphate | cytosol | 3.1.3.5, 3.1.3.89 | yfbR or umpG | -
Deoxycytidine deaminase | Deoxycytidine + H2O + H+ => Deoxyuridine + Ammonium | cytosol | 3.5.4.5 | cdd | -
Deoxyuridine kinase (ATP:Deoxyuridine) | ATP + Deoxyuridine => ADP + DUMP + H+ | cytosol | 2.7.1.145, 2.7.1.21 | tdk | -
Thymidylate synthase | DUMP + 5,10-Methylenetetrahydrofolate => 7,8-Dihydrofolate + DTMP | cytosol | 2.1.1.45 | thyA | -
5'-nucleotidase (dTMP) | DTMP + H2O => Phosphate + Thymidine | cytosol | 3.1.3.35, 3.1.3.5, 3.1.3.89 | yfbR or umpG or yjjG | -
Thymidine kinase (ATP:thymidine) | ATP + Thymidine => ADP + DTMP + H+ | cytosol | 2.7.1.145, 2.7.1.21 | tdk | -
DTMP kinase | ATP + DTMP <=> ADP + DTDP | cytosol | 2.7.4.12, 2.7.4.13, 2.7.4.9 | tmk | -
Nucleoside-diphosphate kinase (ATP:dTDP) | ATP + DTDP <=> ADP + DTTP | cytosol | 2.7.4.6 | adk or ndk | -
5'-nucleotidase (dUMP) | DUMP + H2O => Deoxyuridine + Phosphate | cytosol | 3.1.3.5, 3.1.3.89 | yfbR or umpG or yjjG | -
DCTP deaminase | DCTP + H2O + H+ => DUTP + Ammonium | cytosol | 3.5.4.13 | dcd | -
Nucleoside-diphosphate kinase (ATP:dUDP) | ATP + DUDP <=> ADP + DUTP | cytosol | 2.7.4.6 | adk or ndk | -
DUTP diphosphatase | DUTP + H2O => DUMP + H+ + Diphosphate | cytosol | 3.6.1.-, 3.6.1.23, 3.6.1.9 | dut or nudI | -
Thioredoxin reductase (NADPH) | H+ + Nicotinamide adenine dinucleotide phosphate - reduced + Oxidized thioredoxin => Nicotinamide adenine dinucleotide phosphate + Reduced thioredoxin | cytosol | 1.6.4.5, 1.8.1.9 | (trxB and trxA) or (trxC and trxB) | -
Ribonucleoside-diphosphate reductase (UDP) | Reduced thioredoxin + UDP => DUDP + H2O + Oxidized thioredoxin | cytosol | 1.17.4.1 | (trxA and nrdB and nrdA) or (nrdB and nrdA and trxC) | -
Nucleoside-diphosphate kinase (ATP:CDP) | ATP + CDP <=> ADP + CTP | cytosol | 2.7.4.6 | ndk or adk | -
Nucleoside triphosphate pyrophosphorylase (ctp) | CTP + H2O => CMP + H+ + Diphosphate | cytosol | 3.6.1.65, 3.6.1.8, 3.6.1.9 | nudG or mazG | -
Nucleoside-triphosphatase (CTP) | CTP + H2O => CDP + H+ + Phosphate | cytosol | 3.6.1.15, 3.6.1.5 | rsgA | -
Nucleoside-diphosphate kinase (ATP:UDP) | ATP + UDP <=> ADP + UTP | cytosol | 2.7.4.6 | adk or ndk | -
CTP synthase (glutamine) | ATP + L-Glutamine + H2O + UTP => ADP + CTP + L-Glutamate + 2 H+ + Phosphate | cytosol | 6.3.4.2 | pyrG | -
Nucleoside triphosphate pyrophosphorylase (utp) | H2O + UTP => H+ + Diphosphate + UMP | cytosol | 3.6.1.8, 3.6.1.9 | mazG or yhdE | -
Carbamoyl-phosphate synthase (glutamine-hydrolysing) | 2 ATP + L-Glutamine + H2O + Bicarbonate => 2 ADP + Carbamoyl phosphate + L-Glutamate + 2 H+ + Phosphate | cytosol | 6.3.5.5 | carA and carB | -
Aspartate carbamoyltransferase | L-Aspartate + Carbamoyl phosphate => N-Carbamoyl-L-aspartate + H+ + Phosphate | cytosol | 2.1.3.2 | (pyrI and pyrB) or pyrB | -
2',3'-cyclic-nucleotide phosphodiesterase (UMP) (periplasm) | 2',3'-Cyclic UMP + H2O => 3 UMP + H+ | periplasm | 3.1.4.16 | cpdB | -
3'-nucleotidase (UMP) (periplasm) | 3 UMP + H2O => Phosphate + Uridine | periplasm | 3.1.3.6 | cpdB or phoA | -
2',3'-cyclic-nucleotide phosphodiesterase (CMP) (periplasm) | 2',3'-Cyclic CMP + H2O => 3 CMP + H+ | periplasm | 3.1.4.16 | cpdB | -
3'-nucleotidase (CMP) (periplasm) | 3 CMP + H2O => Cytidine + Phosphate | periplasm | 3.1.3.6 | phoA or cpdB or phoA | -
5'-nucleotidase (dUMP) | DUMP + H2O => Deoxyuridine + Phosphate | periplasm | 3.1.3.5, 3.1.3.89 | ushA or aphA | -
5'-nucleotidase (dCMP) | DCMP + H2O => Deoxycytidine + Phosphate | periplasm | 3.1.3.5, 3.1.3.89 | ushA or aphA | -
5'-nucleotidase (CMP) | CMP + H2O => Cytidine + Phosphate | periplasm | 3.1.3.5, 3.1.3.91 | aphA or ushA or phoA | -
5'-nucleotidase (dTMP) | DTMP + H2O => Phosphate + Thymidine | periplasm | 3.1.3.35, 3.1.3.5, 3.1.3.89 | aphA or ushA | -
UDPglucose pyrophosphohydrolase | H2O + UDPglucose => D-Glucose 1-phosphate + 2 H+ + UMP | periplasm | 3.6.1.45, 3.6.1.8, 3.6.1.9 | ushA | -
5'-nucleotidase (UMP) | H2O + UMP => Phosphate + Uridine | periplasm | 3.1.3.5 | ushA or aphA or phoA | -
Fumarate dependent DHORD | (S)-Dihydroorotate + Fumarate => Orotate + Succinate | cytosol | 1.3.98.1 | - | -
3-aminoacrylate hydrolase | 3-Aminoacrylate + H2O + H+ => Malonate semialdehyde + Ammonium | cytosol | 3.5.1.- | rutD | -
Malonic semialdehyde reductase | H+ + Malonate semialdehyde + Nicotinamide adenine dinucleotide phosphate - reduced => 3-Hydroxypropanoate + Nicotinamide adenine dinucleotide phosphate | cytosol | 1.1.1.-, 1.1.1.298 | rutE or ydfG | -
Peroxyureidoacrylate hydrolase | H2O + Ureidoacrylate peracid => Carbamate + H+ + Peroxyaminoacrylate | cytosol | 3.5.1.110 | rutB | -